Alternate Carbon Metabolism in Escherichia coli UTI89
Subsystem of iUTI89_1310, a genome-scale metabolic model of Escherichia coli UTI89. It holds 172 reactions and 150 genes.

1. Arabinose-5-phosphate isomerase (A5PISO), EC 5.3.1.13
   D-Ribulose 5-phosphate ⇌ D-Arabinose 5-phosphate  (cytosol)
   Genes: yrbH [UTI89_C3633] or gutQ [UTI89_C3070]

2. Alpha-amylase (AAMYL)
   1,4-alpha-D-glucan → Maltohexaose  (cytosol)
   Genes: amyA [UTI89_C2128]

3. Amylomaltase (maltohexaose) (AMALT4), EC 2.4.1.25
   Maltose + Maltohexaose → D-Glucose + Maltoheptaose  (cytosol)
   Genes: malQ [UTI89_C3917]

4. D-glucose O-acetyltransferase (GLCATr), EC 2.3.1.79
   Acetyl-CoA + D-Glucose ⇌ 6-Acetyl-D-glucose + CoA  (cytosol)
   Genes: maa [UTI89_C0486]

5. Xylose isomerase (XYLI2), EC 5.3.1.5
   D-Glucose ⇌ D-Fructose  (cytosol)
   Genes: xylA [UTI89_C4106]

6. Hexokinase (D-fructose:ATP) (HEX7), EC 2.7.1.1, 2.7.1.4
   ATP + D-Fructose → ADP + D-Fructose 6-phosphate + H+  (cytosol)
   Genes: yajF [UTI89_C0415]

7. Allulose 6-phosphate epimerase (ALLULPE), EC 5.1.3.-
   Allulose 6-phosphate ⇌ D-Fructose 6-phosphate  (cytosol)
   Genes: yjcU [UTI89_C4681]

8. D-fructose 6-phosphate phosphatase (F6PP)
   D-Fructose 6-phosphate + H2O → D-Fructose + Phosphate  (cytosol)
   Genes: ybiV [UTI89_C0825]

9. Mannose-6-phosphate isomerase (MAN6PI), EC 5.3.1.8
   D-Mannose 6-phosphate ⇌ D-Fructose 6-phosphate  (cytosol)
   Genes: manA [UTI89_C1801]

10. Mannitol-1-phosphate 5-dehydrogenase (M1PD), EC 1.1.1.17
   D-Mannitol 1-phosphate + NAD+ ⇌ D-Fructose 6-phosphate + H+ + NADH  (cytosol)
   Genes: mtlD [UTI89_C4138]

11. Sorbitol-6-phosphate dehydrogenase (SBTPD), EC 1.1.1.140
   NAD+ + D-Sorbitol 6-phosphate ⇌ D-Fructose 6-phosphate + H+ + NADH  (cytosol)
   Genes: srlD [UTI89_C3067]

12. Maltodextrin glucosidase (maltoheptaose) (MLTG5), EC 3.2.1.20
   H2O + Maltoheptaose → D-Glucose + Maltohexaose  (cytosol)
   Genes: malZ [UTI89_C0425]

13. Maltodextrin glucosidase (maltohexaose) (MLTG4), EC 3.2.1.20
   H2O + Maltohexaose → D-Glucose + Maltopentaose  (cytosol)
   Genes: malZ [UTI89_C0425]

14. Amylomaltase (maltopentaose) (AMALT3), EC 2.4.1.25
   Maltose + Maltopentaose → D-Glucose + Maltohexaose  (cytosol)
   Genes: malQ [UTI89_C3917]

15. Maltodextrin phosphorylase (maltohexaose) (MLTP2), EC 2.4.1.1
   Maltohexaose + Phosphate ⇌ D-Glucose 1-phosphate + Maltopentaose  (cytosol)
   Genes: malP [UTI89_C3918]

16. Phosphoglucomutase (PGMT), EC 5.4.2.2, 5.4.2.8, 5.4.2.5
   D-Glucose 1-phosphate ⇌ D-Glucose 6-phosphate  (cytosol)
   Genes: yqaB [UTI89_C3052] or pgm [UTI89_C0693]

17. Alpha,alpha-trehalose-phosphate synthase (UDP-forming) (TRE6PS), EC 2.4.1.15
   D-Glucose 6-phosphate + UDPglucose → H+ + Alpha,alpha'-Trehalose 6-phosphate + UDP  (cytosol)
   Genes: otsA [UTI89_C2097]

18. Trehalose-6-phosphate hydrolase (TRE6PH), EC 3.2.1.93, 3.2.1.122
   H2O + Alpha,alpha'-Trehalose 6-phosphate → D-Glucose 6-phosphate + D-Glucose  (cytosol)
   Genes: treC [UTI89_C4843]

19. Trehalose-phosphatase (TRE6PP), EC 3.1.3.12
   H2O + Alpha,alpha'-Trehalose 6-phosphate → Phosphate + Trehalose  (cytosol)
   Genes: otsB [UTI89_C2098]

20. Alpha,alpha-trehalase (TREH), EC 3.2.1.28
   H2O + Trehalose → 2 D-Glucose  (cytosol)
   Genes: treF [UTI89_C4051]

21. Maltodextrin phosphorylase (maltopentaose) (MLTP1), EC 2.4.1.1
   Maltopentaose + Phosphate ⇌ D-Glucose 1-phosphate + Maltotetraose  (cytosol)
   Genes: malP [UTI89_C3918]

22. Maltodextrin phosphorylase (maltoheptaose) (MLTP3), EC 2.4.1.1
   Maltoheptaose + Phosphate ⇌ D-Glucose 1-phosphate + Maltohexaose  (cytosol)
   Genes: malP [UTI89_C3918]

23. UDPglucose--hexose-1-phosphate uridylyltransferase (UGLT), EC 2.7.7.12
   Alpha-D-Galactose 1-phosphate + UDPglucose ⇌ D-Glucose 1-phosphate + UDPgalactose  (cytosol)
   Genes: galT [UTI89_C0755]

24. UDPglucose 4-epimerase (UDPG4E), EC 5.1.3.2
   UDPglucose ⇌ UDPgalactose  (cytosol)
   Genes: UTI89_C0756

25. Amylomaltase (maltotetraose) (AMALT2), EC 2.4.1.25
   Maltose + Maltotetraose → D-Glucose + Maltopentaose  (cytosol)
   Genes: malQ [UTI89_C3917]

26. Maltodextrin glucosidase (maltopentaose) (MLTG3), EC 3.2.1.20, 3.2.1.74
   H2O + Maltopentaose → D-Glucose + Maltotetraose  (cytosol)
   Genes: malZ [UTI89_C0425]

27. Maltodextrin glucosidase (maltotetraose) (MLTG2)
   H2O + Maltotetraose → D-Glucose + Maltotriose  (cytosol)
   Genes: malZ [UTI89_C0425]

28. Amylomaltase (maltotriose) (AMALT1), EC 2.4.1.25
   Maltose + Maltotriose → D-Glucose + Maltotetraose  (cytosol)
   Genes: malQ [UTI89_C3917]

29. Maltodextrin glucosidase (maltotriose) (MLTG1), EC 3.2.1.20
   H2O + Maltotriose → D-Glucose + Maltose  (cytosol)
   Genes: malZ [UTI89_C0425]

30. Maltose O-acetyltransferase (MALTATr), EC 2.3.1.79
   Acetyl-CoA + Maltose ⇌ Acetyl-maltose + CoA  (cytosol)
   Genes: maa [UTI89_C0486]

31. Alpha-amylase (periplasm) (AAMYLpp)
   1,4-alpha-D-glucan → Maltohexaose  (periplasm)
   Genes: malS [UTI89_C4113]

32. Arbutin 6-phosphate glucohydrolase (AB6PGH), EC 3.2.1.86
   Arbutin 6-phosphate + H2O → D-Glucose 6-phosphate + Hydroquinone  (cytosol)
   Genes: bglA [UTI89_C3287]

33. Acetyl-CoA:acetoacetyl-CoA transferase (ACACCT), EC 2.8.3.9, 2.8.3.8
   Acetoacetate + Acetyl-CoA → Acetoacetyl-CoA + Acetate  (cytosol)
   Genes: atoD [UTI89_C2503] and atoA [UTI89_C2504]

34. N-acetylmuramate 6-phosphate hydrolase (ACM6PH), EC 4.2.1.126
   N-acetylmuramate 6-phosphate + H2O → N-Acetyl-D-glucosamine 6-phosphate + D-Lactate  (cytosol)
   Genes: yfeU [UTI89_C2760]

35. N-acetylglucosamine-6-phosphate deacetylase (AGDC), EC 3.5.1.25
   N-Acetyl-D-glucosamine 6-phosphate + H2O → Acetate + D-Glucosamine 6-phosphate  (cytosol)
   Genes: nagA [UTI89_C0671]

36. Glucosamine-6-phosphate deaminase (G6PDA), EC 3.5.99.6
   D-Glucosamine 6-phosphate + H2O → D-Fructose 6-phosphate + Ammonium  (cytosol)
   Genes: nagB [UTI89_C0672]

37. N-acetylmannosamine 6-phosphate epimerase (AMANAPEr), EC 5.1.3.9
   N-Acetyl-D-mannosamine 6-phosphate ⇌ N-Acetyl-D-glucosamine 6-phosphate  (cytosol)
   Genes: yhcJ [UTI89_C3653]

38. N-Acetylneuraminate lyase (ACNML), EC 4.1.3.3
   N-Acetylneuraminate → N-Acetyl-D-mannosamine + Pyruvate  (cytosol)
   Genes: nanA [UTI89_C3655]

39. N-acetyl-D-mannosamine kinase (AMANK), EC 2.7.1.60
   N-Acetyl-D-mannosamine + ATP → N-Acetyl-D-mannosamine 6-phosphate + ADP + H+  (cytosol)
   Genes: UTI89_C3652

40. 2-dehydro-3-deoxy-6-phosphogalactonate aldolase (DDPGALA), EC 4.1.2.21, 4.1.2.55
   2-Dehydro-3-deoxy-D-galactonate 6-phosphate ⇌ Glyceraldehyde 3-phosphate + Pyruvate  (cytosol)
   Genes: UTI89_C4244

41. Tagatose-bisphosphate aldolase (TGBPA), EC 4.1.2.40
   D-Tagatose 1,6-biphosphate ⇌ Dihydroxyacetone phosphate + Glyceraldehyde 3-phosphate  (cytosol)
   Genes: (agaZ [UTI89_C3561] and agaY [UTI89_C3568]) or (gatZ [UTI89_C2368] and gatY [UTI89_C2369])

42. L-fuculose 1-phosphate aldolase (FCLPA), EC 4.1.2.17
   L-Fuculose 1-phosphate ⇌ Dihydroxyacetone phosphate + L-Lactaldehyde  (cytosol)
   Genes: ygbL [UTI89_C3104] or fucA [UTI89_C3171]

43. Glycerol-3-phosphate dehydrogenase (NADP) (G3PD2), EC 1.1.1.94
   Glycerol 3-phosphate + NADP+ ⇌ Dihydroxyacetone phosphate + H+ + NADPH  (cytosol)
   Genes: gpsA [UTI89_C4149]

44. Rhamnulose-1-phosphate aldolase (RMPA), EC 4.1.2.19
   L-Rhamnulose 1-phosphate ⇌ Dihydroxyacetone phosphate + L-Lactaldehyde  (cytosol)
   Genes: rhaD [UTI89_C4485]

45. Lactaldehyde dehydrogenase (LCADi), EC 1.2.1.22
   H2O + L-Lactaldehyde + NAD+ → 2 H+ + L-Lactate + NADH  (cytosol)
   Genes: aldA [UTI89_C1637]

46. Lacaldehyde reductase (S-propane-1,2-diol forming) (LCARS), EC 1.1.1.77
   H+ + L-Lactaldehyde + NADH ⇌ (S)-Propane-1,2-diol + NAD+  (cytosol)
   Genes: fucO [UTI89_C3170]

47. Methylisocitrate lyase (MCITL2), EC 4.1.3.30
   Methylisocitrate ⇌ Pyruvate + Succinate  (cytosol)
   Genes: prpB [UTI89_C0363]

48. Propanoyl-CoA: succinate CoA-transferase (PPCSCT), EC 2.8.3.1
   Propanoyl-CoA + Succinate → Propionate (n-C3:0) + Succinyl-CoA  (cytosol)
   Genes: UTI89_C3303

49. Acetate-CoA ligase (ADP-forming) (ACCOAL), EC 6.2.1.13
   ATP + CoA + Propionate (n-C3:0) → ADP + Phosphate + Propanoyl-CoA  (cytosol)
   Genes: acs [UTI89_C4659]

50. 2-methylcitrate synthase (MCITS), EC 2.3.3.5
   H2O + Oxaloacetate + Propanoyl-CoA → 2-Methylcitrate + CoA + H+  (cytosol)
   Genes: prpC [UTI89_C0364]

51. 2-methylcitrate dehydratase (MCITD), EC 4.2.1.79
   2-Methylcitrate → Cis-2-Methylaconitate + H2O  (cytosol)
   Genes: prpD [UTI89_C0365]

52. 2-methylisocitrate dehydratase (MICITDr), EC 4.2.1.99
   Cis-2-Methylaconitate + H2O ⇌ Methylisocitrate  (cytosol)
   Genes: acnB [UTI89_C0131]

53. Phosphate acetyltransferase (PTA2), EC 2.3.1.8, 2.3.1.222
   Phosphate + Propanoyl-CoA → CoA + Propanoyl phosphate  (cytosol)
   Genes: pta [UTI89_C2581]

54. Propionate kinase (PPAKr), EC 2.7.2.15
   ADP + Propanoyl phosphate ⇌ ATP + Propionate (n-C3:0)  (cytosol)
   Genes: tdcD [UTI89_C3550]

55. Methylmalonyl-CoA mutase (MMM)
   Succinyl-CoA → (S)-Methylmalonyl-CoA  (cytosol)
   Genes: UTI89_C3303

56. Methylmalonyl-CoA mutase (MMM2), EC 5.4.99.2
   Succinyl-CoA → (R)-Methylmalonyl-CoA  (cytosol)
   Genes: UTI89_C3303

57. Adenosine hydrolase (ADNUC), EC 3.2.2.8, 3.2.2.7, 3.2.2.1
   Adenosine + H2O → Adenine + D-Ribose  (cytosol)
   Genes: yaaF [UTI89_C0032]

58. Ribokinase (RBK), EC 2.7.1.15
   ATP + D-Ribose → ADP + H+ + Alpha-D-Ribose 5-phosphate  (cytosol)
   Genes: rbsK [UTI89_C4307]

59. Phosphopentomutase (PPM), EC 5.4.2.7, 5.4.2.2
   Alpha-D-Ribose 1-phosphate ⇌ Alpha-D-Ribose 5-phosphate  (cytosol)
   Genes: yhfW [UTI89_C3878] or deoB [UTI89_C5154]

60. Ribose 5-phosphate phosphatase (R5PP)
   H2O + Alpha-D-Ribose 5-phosphate → Phosphate + D-Ribose  (cytosol)
   Genes: ybiV [UTI89_C0825]

61. Alcohol dehydrogenase (glycerol) (ALCD19), EC 1.1.1.72, 1.1.1.21
   D-Glyceraldehyde + H+ + NADH ⇌ Glycerol + NAD+  (cytosol)
   Genes: adhC [UTI89_C0376]

62. Glycerol dehydrogenase (GLYCDx), EC 1.1.1.6
   Glycerol + NAD+ → Dihydroxyacetone + H+ + NADH  (cytosol)
   Genes: gldA [UTI89_C4536]

63. Dihydroxyacetone phosphotransferase (DHAPT), EC 2.7.1.121
   Dihydroxyacetone + Phosphoenolpyruvate → Dihydroxyacetone phosphate + Pyruvate  (cytosol)
   Genes: ycgT [UTI89_C1393] and ycgS [UTI89_C1392] and ycgC [UTI89_C1391] and ptsH [UTI89_C2749] and ptsI [UTI89_C2750]

64. Glycerol kinase (GLYK), EC 2.7.1.30
   ATP + Glycerol → ADP + Glycerol 3-phosphate + H+  (cytosol)
   Genes: glpK [UTI89_C4510]

65. Glycerol-3-phosphatase (G3PT), EC 3.1.3.2, 3.1.3.21
   Glycerol 3-phosphate + H2O → Glycerol + Phosphate  (cytosol)
   Genes: ybiV [UTI89_C0825]

66. Aldehyde dehydrogenase (propanal, NADP) (ALDD3y)
   H2O + NADP+ + Propanal → 2 H+ + NADPH + Propionate (n-C3:0)  (cytosol)
   Genes: aldB [UTI89_C4129]

67. Aldehyde dehydrogenase (butanal, NAD) (ALDD4)
   Butanal + H2O + NAD+ → Butyrate (n-C4:0) + 2 H+ + NADH  (cytosol)

68. Acetyl-CoA:butyrate-CoA transferase (BUTCT), EC 2.8.3.8
   Acetyl-CoA + Butyrate (n-C4:0) → Acetate + Butanoyl-CoA  (cytosol)
   Genes: atoD [UTI89_C2503] and atoA [UTI89_C2504]

69. Allose kinase (ALLK), EC 2.7.1.55
   D-Allose + ATP → ADP + D-Allose 6-phosphate + H+  (cytosol)
   Genes: yjcT [UTI89_C4680]

70. Allose 6-phosphate isomerase (ALLPI), EC 5.3.1.6
   D-Allose 6-phosphate ⇌ Allulose 6-phosphate  (cytosol)
   Genes: rpiB [UTI89_C4685]

71. Allantoate amidohydrolase (ALLTAMH), EC 3.5.3.9
   Allantoate + 2 H2O + 2 H+ → CO2 + 2 Ammonium + (-)-Ureidoglycolate  (cytosol)
   Genes: ylbB [UTI89_C0544]

72. Ureidoglycolate dehydrogenase (URDGLYCD), EC 1.1.1.154, 1.1.1.350
   NAD+ + (-)-Ureidoglycolate → H+ + NADH + Oxalureate  (cytosol)
   Genes: allD [UTI89_C0545]

73. Altronate hydrolase (ALTRH), EC 4.2.1.7
   D-Altronate → 2-Dehydro-3-deoxy-D-gluconate + H2O  (cytosol)
   Genes: uxaA [UTI89_C3529]

74. 2-dehydro-3-deoxygluconokinase (DDGLK), EC 2.7.1.45, 2.7.1.178
   2-Dehydro-3-deoxy-D-gluconate + ATP → 2-Dehydro-3-deoxy-D-gluconate 6-phosphate + ADP + H+  (cytosol)
   Genes: kdgK [UTI89_C4058]

75. L-arabinose isomerase (ARAI), EC 5.3.1.4, 5.3.1.5
   L-Arabinose ⇌ L-Ribulose  (cytosol)
   Genes: araA [UTI89_C0067]

76. L-ribulokinase (L-ribulose) (RBK_L1), EC 2.7.1.16
   ATP + L-Ribulose → ADP + H+ + L-Ribulose 5-phosphate  (cytosol)
   Genes: araB [UTI89_C0068]

77. L-ribulose-phosphate 4-epimerase (RBP4E), EC 5.1.3.4
   L-Ribulose 5-phosphate ⇌ D-Xylulose 5-phosphate  (cytosol)
   Genes: sgaE [UTI89_C4798] or sgbE [UTI89_C4127] or araD [UTI89_C0066]

78. L-ascorbate 6-phosphate lactonase (ASCBPL), EC 3.1.1.-
   L-ascorbate-6-phosphate + H2O → 3-keto-L-gulonate-6-phosphate + H+  (cytosol)
   Genes: yjfR [UTI89_C4792]

79. 3-keto-L-gulonate 6-phosphate decarboxylase (KG6PDC), EC 4.1.1.85
   3-keto-L-gulonate-6-phosphate + H+ → CO2 + L-Xylulose 5-phosphate  (cytosol)
   Genes: sgaH [UTI89_C4796] or sgbH [UTI89_C4125]

80. L-xylulose 5-phosphate 3-epimerase (X5PL3E), EC 5.-.-.-, 5.1.3.22
   L-Xylulose 5-phosphate → L-Ribulose 5-phosphate  (cytosol)
   Genes: sgaU [UTI89_C4797]

81. Cytidine hydrolase (CYTDH), EC 3.2.2.3, 3.2.2.8
   Cytidine + H2O → Cytosine + D-Ribose  (cytosol)
   Genes: yeiK [UTI89_C2436] or ybeK [UTI89_C0647] or yaaF [UTI89_C0032]

82. Diacetylchitobiose-6-phosphate hydrolase (DC6PH)
   Diacetylchitobiose-6-phosphate + H2O → N-Acetyl-D-glucosamine 6-phosphate + N-Acetyl-D-glucosamine  (cytosol)
   Genes: celF [UTI89_C1927]

83. 2,3-diaminopropionate amonnia lyase (DAPAL), EC 4.3.1.15
   2,3-diaminopropionate + H2O → 2 Ammonium + Pyruvate  (cytosol)
   Genes: ygeX [UTI89_C3256]

84. 2,5-diketo-D-gluconate reductase (DKGLCNR1)
   2,5-diketo-D-gluconate + H+ + NADPH → 2-Dehydro-L-gulonate + NADP+  (cytosol)
   Genes: dkgB [UTI89_C0226] or dkgA [UTI89_C3432]

85. 2-Dehydro-L-gulonate reductase to gluconate (NADH) (2DGULRGx)
   2-Dehydro-L-gulonate + H+ + NADH → D-Gluconate + NAD+  (cytosol)
   Genes: yiaE [UTI89_C4093]

86. 5-dehydro-D-gluconate reductase (5DGLCNR), EC 1.1.1.69
   5-Dehydro-D-gluconate + H+ + NADPH ⇌ D-Gluconate + NADP+  (cytosol)
   Genes: idnO [UTI89_C4873]

87. Gluconokinase (GNK), EC 2.7.1.12
   ATP + D-Gluconate → 6-Phospho-D-gluconate + ADP + H+  (cytosol)
   Genes: idnK [UTI89_C4875] or gntK [UTI89_C3945]

88. 2-Dehydro-L-gulonate reductase to gluconate (NADPH) (2DGULRGy)
   2-Dehydro-L-gulonate + H+ + NADPH → D-Gluconate + NADP+  (cytosol)
   Genes: yiaE [UTI89_C4093]

89. 2-dehydro-L-gulonate reductase (NADH) (2DGULRx)
   2-Dehydro-L-gulonate + H+ + NADH → L-Idonate + NAD+  (cytosol)
   Genes: yiaE [UTI89_C4093]

90. L-idonate 5-dehydrogenase (IDOND), EC 1.1.1.264, 1.1.1.366
   5-Dehydro-D-gluconate + H+ + NADH ⇌ L-Idonate + NAD+  (cytosol)
   Genes: idnD [UTI89_C4874]

91. 2-dehydro-L-gulonate reductase (NADPH) (2DGULRy)
   2-Dehydro-L-gulonate + H+ + NADPH → L-Idonate + NADP+  (cytosol)
   Genes: yiaE [UTI89_C4093]

92. 2,5-diketo-D-gluconate reductase (NADH) (DKGLCNR2x)
   2,5-diketo-D-gluconate + H+ + NADH → 5-Dehydro-D-gluconate + NAD+  (cytosol)
   Genes: yiaE [UTI89_C4093]

93. L-indonate 5-dehydrogenase (NADP) (IDOND2), EC 1.1.1.264
   5-Dehydro-D-gluconate + H+ + NADPH → L-Idonate + NADP+  (cytosol)
   Genes: idnD [UTI89_C4874]

94. 2,5-diketo-D-gluconate reductase (NADPH) (DKGLCNR2y), EC 1.1.1.215
   2,5-diketo-D-gluconate + H+ + NADPH → 5-Dehydro-D-gluconate + NADP+  (cytosol)
   Genes: yiaE [UTI89_C4093]

95. 2,3 dioxo-L-gulonate reductase (DOGULNR), EC 1.1.1.130
   2,3-Dioxo-L-gulonate + H+ + NADH → 3-Dehydro-L-gulonate + NAD+  (cytosol)
   Genes: yiaK [UTI89_C4117]

96. 3-keto-L-gulonate kinase (3KGK), EC 2.7.1.53
   3-Dehydro-L-gulonate + ATP → 3-keto-L-gulonate-6-phosphate + ADP + H+  (cytosol)
   Genes: lyxK [UTI89_C4124]

97. Dihydropteridine reductase (DHPTDNR), EC 1.5.1.34
   6,7-Dihydropteridine + 3 H+ + NADPH → NADP+ + 5,6,7,8-tetrahydropteridine  (cytosol)
   Genes: nfnB [UTI89_C0578] Closed in the default model.

98. Dihydropteridine reductase (NADH) (DHPTDNRN), EC 1.5.1.34
   6,7-Dihydropteridine + 3 H+ + NADH → NAD+ + 5,6,7,8-tetrahydropteridine  (cytosol)
   Genes: nfnB [UTI89_C0578] Closed in the default model.

99. D(-)-tartrate dehydratase (DTARTD), EC 4.2.1.81
   D-tartrate → H2O + Oxaloacetate  (cytosol)
   Genes: fumA [UTI89_C1800]

100. L-fucose isomerase (FCI), EC 5.3.1.3
   L-Fucose ⇌ L-fuculose  (cytosol)
   Genes: fucI [UTI89_C3174]

101. L-fuculokinase (FCLK), EC 2.7.1.51
   ATP + L-fuculose → ADP + L-Fuculose 1-phosphate + H+  (cytosol)
   Genes: fucK [UTI89_C3175]

102. Glycerol-2-phosphate phosphatase (G2PP), EC 3.1.3.19
   Glycerol 2-phosphate + H2O → Glycerol + Phosphate  (cytosol)
   Genes: suhB [UTI89_C2855]

103. Glycerol 2-phosphate phosphatase (periplasmic) (G2PPpp), EC 3.1.3.19
   Glycerol 2-phosphate + H2O → Glycerol + Phosphate  (periplasm)
   Genes: aphA [UTI89_C4641]

104. Fructose-1-phosphate kinase (FRUK), EC 2.7.1.56
   ATP + D-Fructose 1-phosphate → ADP + D-Fructose 1,6-bisphosphate + H+  (cytosol)
   Genes: fruK [UTI89_C2443]

105. Galactarate dehydratase (GALCTD), EC 4.2.1.42
   D-Galactarate → 5-Dehydro-4-deoxy-D-glucarate + H2O  (cytosol)
   Genes: garD [UTI89_C3559]

106. 5-dehydro-4-deoxyglucarate aldolase (GLCRAL), EC 4.1.2.20
   5-Dehydro-4-deoxy-D-glucarate → 2-Hydroxy-3-oxopropanoate + Pyruvate  (cytosol)
   Genes: yhaF [UTI89_C3557]

107. Hydroxypyruvate isomerase (HPYRI), EC 5.3.1.22
   Hydroxypyruvate ⇌ 2-Hydroxy-3-oxopropanoate  (cytosol)
   Genes: hyi [UTI89_C0537]

108. Tartronate semialdehyde reductase (TRSARr), EC 1.1.1.60
   2-Hydroxy-3-oxopropanoate + H+ + NADH ⇌ (R)-Glycerate + NAD+  (cytosol)
   Genes: ybbQ [UTI89_C0538] or yhaE [UTI89_C3556]

109. L-galactonate oxidoreductase (GALCTLO), EC 1.1.1.
   L-Galactonate + NAD+ → H+ + NADH + D-Tagaturonate  (cytosol)
   Genes: UTI89_C5064

110. Glucuronate isomerase (D-galacturonate) (GUI2), EC 5.3.1.12
   D-Galacturonate ⇌ D-Tagaturonate  (cytosol)
   Genes: uxaC [UTI89_C3530]

111. Tagaturonate reductase (TAGURr), EC 1.1.1.58
   D-Altronate + NAD+ ⇌ H+ + NADH + D-Tagaturonate  (cytosol)
   Genes: uxaB [UTI89_C1740]

112. Galactonate dehydratase (GALCTND), EC 4.2.1.140, 4.2.1.6
   D-Galactonate → 2-Dehydro-3-deoxy-D-galactonate + H2O  (cytosol)
   Genes: dgoA [UTI89_C4243]

113. 2-dehydro-3-deoxygalactonokinase (DDGALK), EC 2.7.1.58, 2.7.1.178
   2-Dehydro-3-deoxy-D-galactonate + ATP → 2-Dehydro-3-deoxy-D-galactonate 6-phosphate + ADP + H+  (cytosol)
   Genes: dgoK [UTI89_C4245]

114. Aldose-1-epimerase (GALM2pp), EC 5.1.3.3
   Beta D-Galactose → D-Galactose  (periplasm)
   Genes: galM [UTI89_C0753]

115. A-galactosidase (melibiose) (GALS3), EC 3.2.1.22
   H2O + Melibiose → D-Galactose + D-Glucose  (cytosol)
   Genes: melA [UTI89_C4713]

116. Galactokinase (GALKr), EC 2.7.1.6
   ATP + D-Galactose ⇌ ADP + Alpha-D-Galactose 1-phosphate + H+  (cytosol)
   Genes: wcaK [UTI89_C2317] or galK [UTI89_C0754]

117. Glucarate dehydratase (GLCRD), EC 4.2.1.40
   D-Glucarate → 5-Dehydro-4-deoxy-D-glucarate + H2O  (cytosol)
   Genes: ygcY [UTI89_C3158] or gudD [UTI89_C3157]

118. Glucuronate isomerase (D-glucuronate) (GUI1), EC 5.3.1.12
   D-Glucuronate ⇌ D-Fructuronate  (cytosol)
   Genes: uxaC [UTI89_C3530]

119. Mannonate oxidoreductase (MANAO), EC 1.1.1.57
   D-Mannonate + NAD+ ⇌ D-Fructuronate + H+ + NADH  (cytosol)
   Genes: uxuB [UTI89_C5019]

120. Hydroxypyruvate reductase (NADH) (HPYRRx), EC 1.1.1.26, 1.1.1.29, 1.1.1.81
   H+ + Hydroxypyruvate + NADH → (R)-Glycerate + NAD+  (cytosol)
   Genes: ycdW [UTI89_C1154] or yiaE [UTI89_C4093]

121. Hydroxypyruvate reductase (NADPH) (HPYRRy), EC 1.1.1.79, 1.1.1.81
   H+ + Hydroxypyruvate + NADPH → (R)-Glycerate + NADP+  (cytosol)
   Genes: ycdW [UTI89_C1154] or yiaE [UTI89_C4093]

122. Acetyl-CoA:hexanoate-CoA transferase (HXCT), EC 2.8.3.8
   Acetyl-CoA + Hexanoate (n-C6:0) → Acetate + Hexanoyl-CoA (n-C6:0CoA)  (cytosol)
   Genes: atoD [UTI89_C2503] and atoA [UTI89_C2504]

123. Galactitol-1-phosphate dehydrogenase (GLTPD), EC 1.1.1.251
   Galactitol 1-phosphate + NAD+ ⇌ H+ + NADH + D-Tagatose 6-phosphate  (cytosol)
   Genes: gatD [UTI89_C2364]

124. Phosphofructokinase (PFK_2), EC 2.7.1.11, 2.7.1.144, 2.7.1.56
   ATP + D-Tagatose 6-phosphate → ADP + H+ + D-Tagatose 1,6-biphosphate  (cytosol)
   Genes: pfkA [UTI89_C4499]

125. B-galactosidase (LACZ), EC 3.2.1.23, 3.2.1.108
   H2O + Lactose → D-Galactose + D-Glucose  (cytosol)
   Genes: lacZ [UTI89_C0371]

126. B-galactosidase (LACZpp), EC 3.2.1.23, 3.2.1.108
   H2O + Lactose → D-Galactose + D-Glucose  (periplasm)
   Genes: bglX [UTI89_C2406]

127. Lyxose isomerase (LYXI), EC 5.3.1.-
   L-Lyxose → L-Xylulose  (cytosol)
   Genes: rhaA [UTI89_C4486]

128. L-xylulokinase (XYLK2), EC 2.7.1.53
   ATP + L-Xylulose → ADP + H+ + L-Xylulose 5-phosphate  (cytosol)
   Genes: araB [UTI89_C0068] or lyxK [UTI89_C4124]

129. Malate decarboxylating oxidoreductase (decarboxylating) (MALDDH), EC 1.1.1.83
   D-Malate + NAD+ → CO2 + NADH + Pyruvate  (cytosol)
   Genes: UTI89_C1997

130. 2-Oxobutanoate formate lyase (OBTFL), EC 2.3.1.54
   2-Oxobutanoate + CoA → Formate + Propanoyl-CoA  (cytosol)
   Genes: ((pflA [UTI89_C0973] and pflB [UTI89_C0974]) and yfiD [UTI89_C2901]) or (pflA [UTI89_C0973] and pflB [UTI89_C0974]) or (pflA [UTI89_C0973] and tdcE [UTI89_C3549])

131. Formyl-CoA Transferase (FORCT), EC 2.8.3.16
   Formyl-CoA(4-) + Oxalate ⇌ Formate + Oxalyl-CoA  (cytosol)
   Genes: yfdW [UTI89_C2706]

132. Oxalyl-CoA decarboxylase (OXCDC), EC 4.1.1.8
   H+ + Oxalyl-CoA → CO2 + Formyl-CoA(4-)  (cytosol)
   Genes: UTI89_C2705

133. Phosphoglycolate phosphatase (PGLYCP), EC 3.1.3.18
   2-Phosphoglycolate + H2O → Glycolate + Phosphate  (cytosol)
   Genes: gph [UTI89_C3883]

134. Glycolate oxidase (GLYCTO2)
   Glycolate + Ubiquinone-8 → Glyoxylate + Ubiquinol-8  (cytosol)
   Genes: glcD [UTI89_C3394] and glcF and glcE

135. Glycolate oxidase (GLYCTO3)
   Glycolate + Menaquinone 8 → Glyoxylate + Menaquinol 8  (cytosol)
   Genes: glcD [UTI89_C3394] and glcF and glcE

136. Glycolate oxidase (GLYCTO4)
   2-Demethylmenaquinone 8 + Glycolate → 2-Demethylmenaquinol 8 + Glyoxylate  (cytosol)
   Genes: glcD [UTI89_C3394] and glcF and glcE

137. Phytase (periplasm) (PHYTSpp)
   6 H2O + Myo-Inositol hexakisphosphate → Myo-Inositol + 6 Phosphate  (periplasm)
   Genes: appA [UTI89_C1049]

138. Phosphopentomutase 2 (deoxyribose) (PPM2), EC 5.4.2.7
   2-Deoxy-D-ribose 1-phosphate ⇌ 2-Deoxy-D-ribose 5-phosphate  (cytosol)
   Genes: deoB [UTI89_C5154]

139. Deoxyribose-phosphate aldolase (DRPA), EC 4.1.2.4
   2-Deoxy-D-ribose 5-phosphate → Acetaldehyde + Glyceraldehyde 3-phosphate  (cytosol)
   Genes: deoC [UTI89_C5152]

140. Aldehyde dehydrogenase (acetaldehyde, NADP) (ALDD2y), EC 1.2.1.4, 1.2.1.-, 1.2.1.5
   Acetaldehyde + H2O + NADP+ → Acetate + 2 H+ + NADPH  (cytosol)
   Genes: aldB [UTI89_C4129]

141. Phosphomannomutase (PMANM), EC 5.4.2.8
   D-Mannose 1-phosphate ⇌ D-Mannose 6-phosphate  (cytosol)
   Genes: cpsG [UTI89_C2321]

142. Mannose 6-phosphate phosphatase (MN6PP)
   H2O + D-Mannose 6-phosphate → D-Mannose + Phosphate  (cytosol)
   Genes: ybiV [UTI89_C0825]

143. Hexokinase (D-mannose:ATP) (HEX4), EC 2.7.1.1, 2.7.1.7
   ATP + D-Mannose → ADP + H+ + D-Mannose 6-phosphate  (cytosol)

144. D-mannonate hydrolyase (MNNH), EC 4.2.1.8
   D-Mannonate → 2-Dehydro-3-deoxy-D-gluconate + H2O  (cytosol)
   Genes: uxuA [UTI89_C5018]

145. Ribose 5-phosphate phosphatase (R5PPpp)
   H2O + Alpha-D-Ribose 5-phosphate → Phosphate + D-Ribose  (periplasm)
   Genes: aphA [UTI89_C4641]

146. L-rhamnose isomerase (RMI), EC 5.3.1.14
   L-Rhamnose ⇌ L-Rhamnulose  (cytosol)
   Genes: rhaA [UTI89_C4486]

147. Rhamnulokinase (RMK), EC 2.7.1.5
   ATP + L-Rhamnulose → ADP + H+ + L-Rhamnulose 1-phosphate  (cytosol)
   Genes: rhaB [UTI89_C4487]

148. Ribose 1-phosphokinase (R1PK)
   ATP + Alpha-D-Ribose 1-phosphate → ADP + H+ + D-Ribose 1,5-bisphosphate  (cytosol)

149. Ribose-1,5-bisphosphokinase (R15BPK), EC 2.7.4.23
   ATP + D-Ribose 1,5-bisphosphate → ADP + 5-Phospho-alpha-D-ribose 1-diphosphate  (cytosol)
   Genes: phnN [UTI89_C4689]

150. L(+)-tartrate dehydratase (TARTD), EC 4.2.1.32
   L-tartrate → H2O + Oxaloacetate  (cytosol)
   Genes: ttdA [UTI89_C3497] and ttdB [UTI89_C3498]

151. Taurine dioxygenase (TAUDO), EC 1.14.11.17
   2-Oxoglutarate + O2 + Taurine → Aminoacetaldehyde + CO2 + H+ + Sulfite + Succinate  (cytosol)
   Genes: tauD [UTI89_C0387]

152. Alpha,alpha-trehalase (periplasm) (TREHpp), EC 3.2.1.28
   H2O + Trehalose → 2 D-Glucose  (periplasm)
   Genes: treA [UTI89_C1389]

153. UDPgalactose pyrophosphohydrolase (UDPGALPpp), EC 3.6.1.45
   H2O + UDPgalactose → Alpha-D-Galactose 1-phosphate + 2 H+ + UMP  (periplasm)
   Genes: ushA [UTI89_C0508]

154. D-galactose 1-phosphatase (GAL1PPpp), EC 3.1.3.94
   Alpha-D-Galactose 1-phosphate + H2O → D-Galactose + Phosphate  (periplasm)
   Genes: agp [UTI89_C1065]

155. UDPglucose pyrophosphohydrolase (UDPGPpp), EC 3.6.1.8, 3.6.1.45, 3.6.1.9
   H2O + UDPglucose → D-Glucose 1-phosphate + 2 H+ + UMP  (periplasm)
   Genes: ushA [UTI89_C0508]

156. UDP-D-glucuronate pyrophosphohydrolase (periplasm) (UGLCURPpp)
   H2O + UDP-D-glucuronate → D-Glucuronate 1-phosphate + 2 H+ + UMP  (periplasm)
   Genes: ushA [UTI89_C0508]

157. Glucuronate 1-phosphate phosphatase (periplasm) (GUR1PPpp)
   D-Glucuronate 1-phosphate + H2O → D-Glucuronate + Phosphate  (periplasm)

158. UDP-N-acetyl-D-galactosamine pyrophosphohydrolase (periplasm) (UACGALPpp), EC 3.6.1.45
   H2O + UDP-N-acetyl-D-galactosamine → N-Acetyl-D-galactosamine 1-phosphate + 2 H+ + UMP  (periplasm)
   Genes: ushA [UTI89_C0508]

159. N-acetyl-D-galactosamine 1-phosphatase (periplasm) (ACGAL1PPpp), EC 3.1.3.10
   N-Acetyl-D-galactosamine 1-phosphate + H2O → N-Acetyl-D-galactosamine + Phosphate  (periplasm)

160. UDP-N-acetyl-D-glucosamine pyrophosphohydrolase (periplasm) (UACGAMPpp), EC 3.6.1.45
   H2O + UDP-N-acetyl-D-glucosamine → N-Acetyl-D-glucosamine 1-phosphate + 2 H+ + UMP  (periplasm)
   Genes: ushA [UTI89_C0508]

161. N-acetyl-D-glucosamine 1-phosphatase (periplasm) (ACGAM1PPpp), EC 3.1.3.10
   N-Acetyl-D-glucosamine 1-phosphate + H2O → N-Acetyl-D-glucosamine + Phosphate  (periplasm)

162. Uridine hydrolase (URIH), EC 3.2.2.3
   H2O + Uridine → D-Ribose + Uracil  (cytosol)
   Genes: yeiK [UTI89_C2436] or ybeK [UTI89_C0647] or yaaF [UTI89_C0032]

163. Xylose isomerase (XYLI1), EC 5.3.1.5
   D-Xylose ⇌ D-Xylulose  (cytosol)
   Genes: xylA [UTI89_C4106]

164. Xylulokinase (XYLK), EC 2.7.1.17
   ATP + D-Xylulose → ADP + H+ + D-Xylulose 5-phosphate  (cytosol)
   Genes: araB [UTI89_C0068] or xylB [UTI89_C4105]

165. D Tagatose 1 phosphate kinase (TAG1PK)
   ATP + D-Tagatose-1-phosphate → ADP + H+ + D-Tagatose 1,6-biphosphate  (cytosol)
   Genes: pfkB [UTI89_C1916]

166. Arginine deiminase (ARGDr), EC 3.5.3.6
   L-Arginine + H2O → L-Citrulline + Ammonium  (cytosol)
   Genes: UTI89_C4857

167. Chitobiose-6-phosphate hydrolase (CHITPH)
   Chitobiose-6-phosphate + H2O → N-Acetyl-D-glucosamine 6-phosphate + N-Acetyl-D-glucosamine  (cytosol)
   Genes: celF [UTI89_C1927] Closed in the default model.

168. Cellobiose hydrolase (CLB6PH), EC 3.2.1.86
   Cellobiose 6 phosphate → D-Glucose 6-phosphate + D-Glucose  (cytosol)
   Genes: UTI89_C1752

169. Cellobiose hydrolase (CLBH), EC 3.2.1.21, 3.2.1.74
   Cellobiose → 2 D-Glucose  (cytosol)
   Genes: UTI89_C1752

170. L-fucose isomerase (ARABDI), EC 5.3.1.3
   D Arabinose ⇌ D-Ribulose  (cytosol)
   Genes: fucI [UTI89_C3174]

171. Galactosamine-6-phosphate isomerase (ACGAL6PI)
   N Acetyl D galactosamine 6 phosphate → D-Tagatose 6-phosphate  (cytosol)
   Genes: agaI [UTI89_C3572]

172. Salicin hydrolase (SALCNH), EC 3.2.1.21
   H2O + Salicin → 2-(Hydroxymethyl)phenol + D-Glucose  (cytosol)
   Genes: UTI89_C1752

Genes: yiaE, yrbH, gutQ, lyxK, amyA, malS, bglA, atoD, atoA, idnO, acs, yfeU, nanA, yaaF, nagA, adhC, aldB, yjcT, rpiB, ylbB, yjcU, uxaA, araA, malQ, yhcJ, UTI89_C3652, yjfR, yeiK, ybeK, celF, dgoK, kdgK, UTI89_C4244, ygeX, ycgT, ycgS, ycgC, ptsH, ptsI, dkgB, dkgA, yiaK, nfnB, deoC, fumA, ybiV, fucI, fucK, ygbL, fucA, yfdW, suhB, aphA, fruK, nagB, agp, gpsA, garD, UTI89_C5064, dgoA, wcaK, galK, galM, melA, yhaF, gldA, ygcY, gudD, glcD, glcF, glcE, glpK, maa, idnK, gntK, uxaC, hyi, ycdW, yajF, gatD, idnD, aldA, fucO, sgaH, sgbH, lacZ, bglX, manA, uxuB, prpD, prpB, rhaA, prpC, mtlD, UTI89_C1997, acnB, UTI89_C2705, pflA, pflB, yfiD, tdcE, malZ, pfkA, gph, yqaB, pgm, appA, malP, UTI89_C3303, tdcD, yhfW, deoB, cpsG, uxuA, pta, rbsK, araB, sgaE, sgbE, araD, rhaB, rhaD, phnN, agaZ, agaY, gatZ, gatY, uxaB, ttdA, ttdB, tauD, srlD, treC, otsB, otsA, treF, treA, UTI89_C0756, ushA, ybbQ, yhaE, galT, allD, sgaU, xylA, xylB, pfkB, UTI89_C4857, UTI89_C1752, agaI